MNXR159331: 2-lysophosphatidylcholine O-acyl transferase (18:0/22:5(7Z,10Z,13Z,16Z,19Z))

Reaction: 1-18:0-2-lysophosphatidylcholine + (7Z,10Z,13Z,16Z,19Z)-docosapentaenoyl-CoA = Phosphatidylcholine(18:0/22:5(7Z,10Z,13Z,16Z,19Z)) + CoA
Not balanced or not checked.

The same reaction in each source database:
- BiGG LPCAT_STC_DPA_sn2_c (2-lysophosphatidylcholine O-acyl transferase (18:0/22:5(7Z,10Z,13Z,16Z,19Z))): Coenzyme A + Phosphatidylcholine(18:0/22:5(7Z,10Z,13Z,16Z,19Z)) = 1-18:0-2-lysophosphatidylcholine + (7Z,10Z,13Z,16Z,19Z)-docosapentaenoyl-CoA
